Automatic matches of the figure's words to Homo sapiens gene names (unchecked): JAK2, JAK1, STAT3, CDK9, MMP9

Caption: Model of GM-CSF and IL-6 signaling. GM-CSF binding to its receptor, a heterodimer receptor consisting of low-affinity α chain and a longer, signal-transducing β chain leads to conformation changes in the receptor complex and phosphorylation of Janus kinase 2 (JAK2). JAK2 transphosphorylates the β receptor which allows for docking of STAT5 (signal transducer and activator of transcription 5) and STAT3. STAT5 and STAT3 are phosphorylated by JAK2, which promotes their homo-dimerization and translocation to the nucleus to initiate gene transcription. GM-CSFR activation also initiates MAPK signaling involving ERK1/2. Similarly, binding of IL-6 to IL-6Rα leads to dimerization with the signal-transducing membrane protein gp130 and phosphorylation of JAK1. JAK1 transphosphorylates the receptor leading to the recruitment and phosphorylation STAT3. This allows STAT3 to homodimerize and locate to the nucleus. Within the nucleus, phospho-STAT3 is acetylated by p300/CREB-binding protein (CBP) which stabilizes STAT3/p300/CBP complex and promotes enhancesome formation. In addition, STAT3-monoubiquitination on Lys97 promotes binding to BRD4, part of the positive transcription elongation factor (pTEFb) complex that includes CDK9, and promotes transcription elongation of target genes. Both GM-CSF and IL-6 converge on STAT3 signaling suggesting that this common pathway may be a prime target for inhibiting vascular inflammation. GM-CSF, granulocyte macrophage colony-stimulating factor.
Paper: Cytokine amplification and macrophage effector functions in aortic inflammation and abdominal aortic aneurysm formation. Talha Ijaz, et al. J Thorac Dis. 2016 Aug;8(8):E746-E754. PMC4999690, F1
Pathway figure: GM-CSF and IL-6 signaling
